Network: JAM2 interactions
KEGG network element N01957, Homo sapiens
Type: Reference

Definition:
(JAM2/3,VLA4) == JAM2 -> (PARD3/6+PRKCI),TJP1/2

Steps:
(1) (JAM2/3,VLA4) ((JAM2, JAM3), (ITGA4+ITGB1)) forms a complex with JAM2.
(2) JAM2 activates (PARD3/6+PRKCI),TJP1/2 ((PARD3, PARD6A, PARD6B, PARD6G)+PRKCI), (TJP1, TJP2).

Genes:
JAM2; junctional adhesion molecule 2 (GeneID 58494)
JAM3; junctional adhesion molecule 3 (GeneID 83700)
ITGA4; integrin subunit alpha 4 (GeneID 3676)
ITGB1; integrin subunit beta 1 (GeneID 3688)
PARD3; par-3 family cell polarity regulator (GeneID 56288)
PARD6A; par-6 family cell polarity regulator alpha (GeneID 50855)
PARD6B; par-6 family cell polarity regulator beta (GeneID 84612)
PARD6G; par-6 family cell polarity regulator gamma (GeneID 84552)
PRKCI; protein kinase C iota (GeneID 5584)
TJP1; tight junction protein 1 (GeneID 7082)
TJP2; tight junction protein 2 (GeneID 9414)

Network maps:
IgSF CAM signaling (nt06546)

Pathways:
IGSF CAM signaling (hsa04517)

References:
Garrido-Urbani S et al. Tight junction dynamics: the role of junctional adhesion molecules (JAMs). Cell Tissue Res 355:701-15 (2014) doi:10.1007/s00441-014-1820-1
Wibbe N and Ebnet K. Cell Adhesion at the Tight Junctions: New Aspects and New Functions. Cells 12:cells12232701 (2023) doi:10.3390/cells12232701
Ebnet K. Junctional Adhesion Molecules (JAMs): Cell Adhesion Receptors With Pleiotropic Functions in Cell Physiology and Development. Physiol Rev 97:1529-1554 (2017) doi:10.1152/physrev.00004.2017
